Arabidopsis thaliana: enzymatic reactions outside pathways, EC 1.18

Source: AraCyc

Reactions:
- 2 oxidized adrenodoxin + NADPH => 2 reduced  adrenodoxin + NADP+ + H+ (EC 1.18.1.6; RXN-13685)
   enzyme: adrenodoxin-NADP(+) reductase, encoded by AT4G32360
- a reduced rubredoxin + NAD(P)+ + H+ <=> an oxidized rubredoxin + NAD(P)H (EC 1.18.1.4; RUBREDOXIN--NADP+-REDUCTASE-RXN)
   enzyme: rubredoxin--NAD(P)(+) reductase, encoded by AT3G50560
